# Prednisolone 21-(sodium tetrahydrophthalate)
KEGG drug D08414
Also called: Prednisolone sodium tetrahydrophthalate; Fenicort (TN)

Properties:
Formula: C29H35O8. Na
Exact mass: 534.2230
Mol weight: 534.57

Efficacy:
Anti-inflammatory, Glucocorticoid receptor agonist

Targets:
NR3C1 (GR)

Pathways of the targets:
Neuroactive ligand-receptor interaction (hsa04080)

Class:
Anti-inflammatory
DG01955  Corticosteroid
DG02068  Glucocorticoid

Classification:
Anatomical Therapeutic Chemical (ATC) classification > A ALIMENTARY TRACT AND METABOLISM > A01 STOMATOLOGICAL PREPARATIONS > A01A STOMATOLOGICAL PREPARATIONS > A01AC Corticosteroids for local oral treatment > A01AC04 Prednisolone
Anatomical Therapeutic Chemical (ATC) classification > A ALIMENTARY TRACT AND METABOLISM > A07 ANTIDIARRHEALS, INTESTINAL ANTIINFLAMMATORY/ANTIINFECTIVE AGENTS > A07E INTESTINAL ANTIINFLAMMATORY AGENTS > A07EA Corticosteroids acting locally > A07EA01 Prednisolone
Anatomical Therapeutic Chemical (ATC) classification > C CARDIOVASCULAR SYSTEM > C05 VASOPROTECTIVES > C05A AGENTS FOR TREATMENT OF HEMORRHOIDS AND ANAL FISSURES FOR TOPICAL USE > C05AA Corticosteroids > C05AA04 Prednisolone
Anatomical Therapeutic Chemical (ATC) classification > D DERMATOLOGICALS > D07 CORTICOSTEROIDS, DERMATOLOGICAL PREPARATIONS > D07A CORTICOSTEROIDS, PLAIN > D07AA Corticosteroids, weak (group I) > D07AA03 Prednisolone
Anatomical Therapeutic Chemical (ATC) classification > D DERMATOLOGICALS > D07 CORTICOSTEROIDS, DERMATOLOGICAL PREPARATIONS > D07X CORTICOSTEROIDS, OTHER COMBINATIONS > D07XA Corticosteroids, weak, other combinations > D07XA02 Prednisolone
Anatomical Therapeutic Chemical (ATC) classification > H SYSTEMIC HORMONAL PREPARATIONS, EXCL. SEX HORMONES AND INSULINS > H02 CORTICOSTEROIDS FOR SYSTEMIC USE > H02A CORTICOSTEROIDS FOR SYSTEMIC USE, PLAIN > H02AB Glucocorticoids > H02AB06 Prednisolone
Anatomical Therapeutic Chemical (ATC) classification > R RESPIRATORY SYSTEM > R01 NASAL PREPARATIONS > R01A DECONGESTANTS AND OTHER NASAL PREPARATIONS FOR TOPICAL USE > R01AD Corticosteroids > R01AD02 Prednisolone
Anatomical Therapeutic Chemical (ATC) classification > S SENSORY ORGANS > S01 OPHTHALMOLOGICALS > S01B ANTIINFLAMMATORY AGENTS > S01BA Corticosteroids, plain > S01BA04 Prednisolone
Anatomical Therapeutic Chemical (ATC) classification > S SENSORY ORGANS > S01 OPHTHALMOLOGICALS > S01C ANTIINFLAMMATORY AGENTS AND ANTIINFECTIVES IN COMBINATION > S01CB Corticosteroids/antiinfectives/mydriatics in combination > S01CB02 Prednisolone
Anatomical Therapeutic Chemical (ATC) classification > S SENSORY ORGANS > S02 OTOLOGICALS > S02B CORTICOSTEROIDS > S02BA Corticosteroids > S02BA03 Prednisolone
Anatomical Therapeutic Chemical (ATC) classification > S SENSORY ORGANS > S03 OPHTHALMOLOGICAL AND OTOLOGICAL PREPARATIONS > S03B CORTICOSTEROIDS > S03BA Corticosteroids > S03BA02 Prednisolone
Drug groups > Anti-inflammatory > DG01955  Corticosteroid > DG02068  Glucocorticoid > DG00093  Prednisolone
Target-based classification of drugs > Nuclear receptors > Estrogen like receptors > 3-Ketosteroid receptor > NR3C1 (GR)

Comment:
ATC code: A01AC04 A07EA01 C05AA04 D07AA03 D07XA02 H02AB06 R01AD02 S01BA04 S01CB02 S02BA03 S03BA02
Chemical structure group: DG00093
Product (DG00093): D00472<JP/US> D00980<JP/US> D00981<JP/US> D01239<JP> D03301<JP>

Cross-references:
CAS: 10059-14-0
PubChem: 96025100
LigandBox: D08414
